A drug

Properties
  Formula: C22H36O4
  Exact mass: 364.2614
  Mol weight: 364.52

Efficacy
  Vasodilator (peripheral), Platelet aggregation inhibitor, Prostaglandin I2 receptor agonist

Targets
  PTGIR

Pathways of the targets
  Neuroactive ligand-receptor interaction (hsa04080)
  Vascular smooth muscle contraction (hsa04270)
  Platelet activation (hsa04611)

Class
  Hormonal agent
  DG01961  Prostaglandin derivative
  DG01810  Prostacycline derivative

Name of this drug: Clinprost (JAN/INN)
KEGG drug D02048
Also called: TEI 9090; Arteron (TN)

Classification
  Drug groups > Hormonal agent > DG01961  Prostaglandin derivative > DG01810  Prostacycline derivative
  Target-based classification of drugs > G Protein-coupled receptors > Rhodopsin family > Prostacyclin > PTGIR

Comment
  Prostacycline derivative

Cross-references
  CAS: 88931-51-5
  PubChem: 7849110
  LigandBox: D02048
  NIKKAJI: J385.618F
